iHN637: Alanine, aspartate and glutamate metabolism
Organism: Clostridium ljungdahlii DSM 13528
17 reactions and 24 genes.

- D-Aspartate <=> L-Aspartate in the cytosol. Aspartate racemase (EC 5.1.1.13), encoded by CLJU_RS14520.
- L-Aspartate + H+ => L-Alanine + CO2 in the cytosol. Aspartate 4-decarboxylase (EC 4.1.1.12), encoded by CLJU_RS16400.
- L-Alanine <=> D-Alanine in the cytosol. Alanine racemase (EC 5.1.1.1), encoded by CLJU_RS15830 or CLJU_RS19890 or CLJU_RS05895.
- L-Aspartate + NAD+ => 2 H+ + Iminoaspartate + NADH in the cytosol. L-aspartate oxidase (EC 1.4.1.21), encoded by CLJU_RS12015.
- L-Aspartate + NADP+ => 2 H+ + Iminoaspartate + NADPH in the cytosol. L-aspartate oxidase (EC 1.4.1.21), encoded by CLJU_RS12015.
- L-Aspartate => Fumarate + Ammonium in the cytosol. L-aspartase (EC 4.3.1.1), encoded by aspA or CLJU_RS20875.
- N(omega)-(L-Arginino)succinate <=> L-Arginine + Fumarate in the cytosol. Argininosuccinate lyase (EC 4.3.2.1), encoded by CLJU_RS03300.
- L-Aspartate + ATP + L-Citrulline => AMP + N(omega)-(L-Arginino)succinate + H+ + Diphosphate in the cytosol. Argininosuccinate synthase (EC 6.3.4.5), encoded by CLJU_RS03295.
- L-Aspartate + ATP + L-Glutamine + H2O => AMP + L-Asparagine + L-Glutamate + H+ + Diphosphate in the cytosol. Asparagine synthase (glutamine-hydrolysing) (EC 6.3.5.4), encoded by CLJU_RS08700 or CLJU_RS13170.
- L-Glutamate + H2O + H+ + 2,3,4,5-Tetrahydrodipicolinate => LL-2,6-Diaminoheptanedioate + 2-Oxoglutarate in the cytosol. LL-diaminopimelate aminotransferase (EC 2.6.1.83), encoded by CLJU_RS07005.
- 4-Aminobutanoate + 2-Oxoglutarate => L-Glutamate + Succinic semialdehyde in the cytosol. 4-aminobutyrate transaminase (EC 2.6.1.19), encoded by CLJU_RS10045.
- ATP + L-Glutamate + Ammonium => ADP + L-Glutamine + H+ + Phosphate in the cytosol. Glutamine synthetase (EC 6.3.1.2), encoded by CLJU_RS20670.
- 2 ATP + L-Glutamine + H2O + Bicarbonate => 2 ADP + Carbamoyl phosphate + L-Glutamate + 2 H+ + Phosphate in the cytosol. Carbamoyl-phosphate synthase (glutamine-hydrolysing) (EC 6.3.5.5), encoded by (CLJU_RS12420 and CLJU_RS12425) or (CLJU_RS02150 and CLJU_RS02155).
- L-Glutamate + H2O + NADP+ <=> 2-Oxoglutarate + H+ + NADPH + Ammonium in the cytosol. Glutamate dehydrogenase (NADP) (EC 1.4.1.13, 1.4.1.3, 1.4.1.4), encoded by CLJU_RS01300.
- 2-Oxoglutarate + L-Glutamine + H+ + NADPH => 2 L-Glutamate + NADP+ in the cytosol. Glutamate synthase (NADPH) (EC 1.4.1.13), encoded by CLJU_RS08530 and gltD.
- D-Glutamate <=> L-Glutamate in the cytosol. Glutamate racemase (EC 5.1.1.3), encoded by CLJU_RS20665.
- D-Fructose 6-phosphate + L-Glutamine => D-Glucosamine 6-phosphate + L-Glutamate in the cytosol. Glutamine-fructose-6-phosphate transaminase (EC 2.6.1.16), encoded by CLJU_RS19905.